havcr1 (ZFIN:ZDB-GENE-040718-131)
Organism: Danio rerio
Type: Gene Ontology causal activity model

Annotated activities:
- havcr1 acts causally upstream of or within cytoskeletal rearrangement involved in phagocytosis, engulfment [PMID 24898390]
- havcr1 acts causally upstream of or within apoptotic cell clearance [PMID 24898390]
- havcr1 acts causally upstream of or within engulfment of apoptotic cell [PMID 24898390]